MNXR168061: reaction in the MetaNetX namespace

Reaction: (2E)-butenoyl-[ACP] + NADPH = butanoyl-[ACP] + NADP(+)
Not balanced or not checked.
Compounds:
- (2E)-butenoyl-[ACP] (MNXM1091238; rheaG:9627)
- NADPH (MNXM738702; chebi:57783), C21H26N7O17P3, charge -4, SMILES NC(=O)C1=CN([C@@H]2O[C@H](COP(=O)([O-])OP(=O)([O-])OC[C@H]3O[C@@H](N4C=NC5=C4N=CN=C5N)[C@H](OP(=O)([O-])[O-])[C@@H]3O)[C@@H](O)[C@H]2O)C=CC1
- butanoyl-[ACP] (MNXM1091239; rheaG:9628)
- NADP(+) (MNXM5; chebi:58349), C21H25N7O17P3, charge -3, SMILES NC(=O)C1=CC=C[N+]([C@@H]2O[C@H](COP(=O)([O-])OP(=O)([O-])OC[C@H]3O[C@@H](N4C=NC5=C4N=CN=C5N)[C@H](OP(=O)([O-])[O-])[C@@H]3O)[C@@H](O)[C@H]2O)=C1

The same reaction in each source database:
- Rhea 41812: (2E)-butenoyl-[ACP] + NADPH + H(+) = butanoyl-[ACP] + NADP(+)
